Remifemin
Rattus norvegicus, Comparative Toxicogenomics Database, MeSH C073419

Remifemin affects the expression of mRNA:
- Calcr, Col1a2, Postn, Runx2 (PMID 24098073)

Remifemin affects the expression of protein:
- Bglap, Il6 (PMID 24098073)
